Bestrophin-3 (gene BEST3, UniProt Q8N1M1, HMDBP07426, locus 12q14.2-q15); also called Vitelliform macular dystrophy 2-like protein 3

Organism: Homo sapiens
Location: Cell membrane; Multi-pass membrane protein
General function: Involved in chloride channel activity
Specific function: Forms calcium-sensitivechloride channels. Permeable to bicarbonate
Domains: Bestrophin (PF01062)

Associated metabolites:
Hydrogen carbonate; Calcium; Chloride ion

References:
PMID 14702039, PMID 15489334, PMID 12907679, PMID 12032738